MNXR121383: reaction in the MetaNetX namespace

Reaction: UDP-N-acetylgalactosamine-5,6-ene(2-) (MNXM1100626) + uridine (MNXM1103104) = UDP-N-acetyltunicamine-uracil(2-) (MNXM1100955)
Mass and charge balanced.
EC numbers: 4.1.99.M2

The same reaction in each source database:
- MetaCyc RXN-18070: uridine + UDP-N-acetylgalactosamine-5,6-ene => UDP-N-acetyl-tunicaminyl-uracil
- ModelSEED rxn42508: Uridine + UDP-6-deoxy-5,6-ene-GalNAc = UDP-N-acetyl-tunicaminyl-uracil
